Pathway figure: The hypotheses to explain the paradox of the LKB1-AMPK pathway and the CAMKK2-AMPK pathway in cancer
Paper: The double-edged sword of AMPK signaling in cancer and its therapeutic implications. Sang-Min Jeon, et al. Arch Pharm Res. ;38(3):346-357. PMC5789788, F2
Text mining of the figure suggests these Homo sapiens genes: CAMKK2, STK11, ACACA, BCL2A1, ACACB, MTOR, RPTOR, PPARGC1A, ATP8A2, DECR1

Caption: The hypotheses to explain the paradox of the LKB1-AMPK pathway and the CAMKK2-AMPK pathway in cancer. a The LKB1-AMPK pathway. Partial activity of AMPK in the absence of LKB1 may be sufficient to trigger metabolic adaptation, while insufficient to inhibit mTORC1 in the tumor microenvironment. b The LKB1-AMPK pathway. Additional mutations that could compensate for the loss of LKB1-induced metabolic adaptation may exist in LKB1-deficient cancer. c The CAMKK2-AMPK pathway. Unlike to LKB1 induced activation of AMPK, AR-CAMKK2 induced activation of AMPK can only activate metabolic adaptation signaling but not growth inhibitory signaling. See text for details. Arrows denote activation, whereas horizontal bars indicate inhibition
